# GM-109
Type: peptide

Targets:
- motilin receptor (antagonist, selective; pIC50 8.0; rabbit; PMID 11806718)
- motilin receptor (antagonist, selective; pA2 7.2-7.5; rabbit; PMID 10081621, 7752063)